NUAK1-mediated PD-L1 expression in HCC
NUAK1 acts as a novel regulator of PD-L1 via activating GSK-3β/β-catenin pathway in hepatocellular carcinoma. Chao-Yan Yao, et al. Mol Med. 2025;31(NA). PMC11789290, F8

Schematic representation of NUAK1-mediated PD-L1 expression in HCC. NUAK1 enhances the transcriptional expression of PD-L1 by activating the GSK3β/β-catenin signaling pathway, thereby suppressing cytotoxic T cell activity within the tumor microenvironment and facilitating immune evasion in hepatocellular carcinoma

Candidate Homo sapiens genes, from OCR of the figure and alias matching: PDCD1, RPL17, GSK3A, GSK3B, CD274, NUAK1, CTNNB1, HNF4A
